2,3',4,4'-tetrachlorobiphenyl
Homo sapiens, Comparative Toxicogenomics Database, MeSH C054482

2,3',4,4'-tetrachlorobiphenyl results in increased activity of protein:
- NR1I3 (PMID 26231822)

Interactions in context:
- 2,3',4,4'-tetrachlorobiphenyl inhibits the reaction [Metribolone results in increased activity of AR protein] (PMID 18324785)
